A drug group

[Class]
- Antineoplastic
- DG03139  PI3K inhibitor

The drug group described above: Parsaclisib
KEGG drug group DG03025

[Members]
- D11437  Parsaclisib (USAN/INN)
- D11506  Parsaclisib hydrochloride (JAN/USAN)

[Comment]
- ATC code: L01EM05
